Organism: Homo sapiens

Regulation collected from pathway and interaction resources:
Binding partners, no direction known: EWSR1 [HPRD, SPIKE; PMID 16189514, 16713569]; NDUFA5 [HPRD, SPIKE; PMID 16189514]

Intercellular roles and location: intracellular, transmembrane, transmembrane predicted

Target: NDUFB1
Identifier: O75438
Protein name: NADH dehydrogenase [ubiquinone] 1 beta subcomplex subunit 1